MNXR205351: reaction in the MetaNetX namespace

Reaction: 3(S)-Hydroxy-Hexacosenoyl Coenzyme A (MNXM1560523) = (2E,17Z)-hexacosadienoyl-CoA (MNXM744593) + H2O (WATER)
Mass and charge balanced.
Compounds:
- 3(S)-Hydroxy-Hexacosenoyl Coenzyme A (MNXM1560523; vmhM:M00715), C47H80N7O18P3S, charge -4, SMILES CCCCCCCCCCCCCCCCCCCCCCCC([O-])=CC(=O)SCCN=C([O-])CCN=C([O-])[C@H](O)C(C)(C)COP(=O)(O)OP(=O)(O)OC[C@H]1O[C@@H](N2C=NC3=C(N)N=CN=C32)[C@H](O)[C@@H]1OP(=O)([O-])O
- (2E,17Z)-hexacosadienoyl-CoA (MNXM744593; chebi:232758), C47H78N7O17P3S, charge -4, SMILES CCCCCCCC/C=C\CCCCCCCCCCCCC/C=C/C(=O)SCCNC(=O)CCNC(=O)[C@H](O)C(C)(C)COP(=O)([O-])OP(=O)([O-])OC[C@H]1O[C@@H](N2C=NC3=C2N=CN=C3N)[C@H](O)[C@@H]1OP(=O)([O-])[O-]
- H2O (WATER; mnx:WATER), H2O, charge 0, SMILES [H]O[H]

The same reaction in each source database:
- VMH HMR_2336: 3(S)-Hydroxy-Hexacosenoyl Coenzyme A => Water + Trans,Cis-2,17-Hexacosadienoyl Coenzyme A
- VMH HMR_3327: Water + Trans,Cis-2,17-Hexacosadienoyl Coenzyme A => 3(S)-Hydroxy-Hexacosenoyl Coenzyme A
